Pathway figure: Proposed role for NFKB during cortical neurogenesis
Paper: Interaction and Antagonistic Roles of NF-κB and Hes6 in the Regulation of Cortical Neurogenesis. Laurent Methot, et al. Mol Cell Biol. 2013 Jul;33(14):2797-2808. PMC3700133, Fig 9
Text mining of the figure suggests these Homo sapiens genes: RELA, NOTCH4, NOTCH2, RELB, NOTCH3, NFKB2, REL, CP, NOTCH1, NFKB1, HES6

Caption: Proposed role for NF-κB during cortical neurogenesis. NF-κB signaling is robustly activated in neocortical VZ progenitors, transiently downregulated during early stages of neuronal differentiation, and then strongly activated in more developmentally mature neurons in the CP. NF-κB acts in undifferentiated progenitors to prevent/delay neuronal differentiation, thereby supporting progenitor cell maintenance. This role is similar to the function of the Notch signaling pathway (dotted double-pointed arrow). Hes6 antagonizes NF-κB in progenitor cells that are committed to undergo neuronal cell lineage progression. Conversely, NF-κB antagonizes the proneuronal activity of Hes6 to promote preservation of the neural progenitor pool. Hes6 also opposes Notch signaling-mediated inhibition of neuronal differentiation.
